A KEGG ortholog group

Pathways
alpha-Linolenic acid metabolism (map00592)
Biosynthesis of secondary metabolites (map01110)

This ortholog is chrysanthemol 10-hydroxylase.
KEGG ortholog K29096
Symbol: CYP71BZ1, CHH
